Expression and function of the insulin/IGF system in normal and colorectal cancer cells
The Insulin/IGF System in Colorectal Cancer Development and Resistance to Therapy. Paolo Giovanni Vigneri, et al. Front Oncol. 2015;5:230. PMC4606066, F1

Expression and function of the insulin/IGF system in normal and colorectal cancer cells. (A) In normal tissue insulin, IGF-1 and IGF-2 bind with high (continuous line) or low (dashed line) affinity to their corresponding receptors and activate specific IRSs, which modulate several pathways involved in gene transcription, cell proliferation, and apoptosis. IGFBPs act as negative regulators that modulate both IGF-1 and IGF-2 functions. (B) In colorectal cancer high IR-A and IGF-1R expression (upward arrow) as well as IRS-1 and IRS-2 polymorphisms are involved in up-regulation of the PI3K-Akt pathway. Moreover, IGFPB3 down-regulation (downward arrow) as well as IGFBP2 overexpression (upward arrow) are involved in strengthening IGF-1 functions and in the activation of intracellular signaling pathways that contribute to alter gene transcription, cellular proliferation, differentiation, and apoptosis.

Possible Homo sapiens genes, matched automatically to the figure's text: IGF1, IGF2, IGF2R, IRS1, MTOR, GSK3B, CTNNB1
